The Sarcolamban (Sarcolamban) Family (TC 8.A.199)

Transporter Classification Database family. Class 8: Accessory Factors Involved in Transport; subclass 8.A: Auxiliary transport proteins.

The Sarcolamban (Sarcolamban) Family Short peptides (sarcolambans) of less than 30 amino acids regulate calcium transport via SARCA, and hence, they influence muscle contraction in the Drosophila heart. These peptides seem conserved for more than 550 million years in a range of species from flies to humans, in which they have been implicated in cardiac pathologies (Magny et al. 2013). Sarcolamban peptides are superinhibitors of mammalian SERCA, exhibiting either phospholamban-like or sarcolipin-like characteristics (Bak et al. 2022). The Drosophila endopeptidase Neprilysin 4 hydrolyzes SERCA-inhibitory sarcolamban peptides in membranes of the sarcoplasmic reticulum, thereby ensuring proper regulation of SERCA. Cleavage is necessary and sufficient to maintain homeostasis and function of the micropeptides. Analyses on human Neprilysin, sarcolipin, and ventricular cardiomyocytes indicates that the regulatory mechanism is evolutionarily conserved (Schiemann et al. 2022).